USP19: pathway-derived functional interactions
Reactome functional interaction network. Organism: Homo sapiens.

- USP19 is functionally linked, without direction, to [same complex, shared input] BIRC2, BIRC3, HIF1A.
- USP19 is functionally linked, without direction, to [same complex] RNF123.